Candidate Homo sapiens genes, from OCR of the figure and alias matching: YTHDF1, NREP, SMAD2, SMAD3
Candidate Mus musculus genes, from OCR of the figure and alias matching: Ythdf1, Nrep, Smad2, Smad3

Caption: YTHDF1 promotes fibroblast proliferation and secretion by enhancing the translation of recognized NREP, thereby activating the TGF-β–Smad pathway and facilitating fibrosis after corneal injury
Paper: YTHDF1-Mediated m6A Modification of NREP Promotes Corneal Fibrosis via TGF-β–Smad Signaling. Yi Guan, et al. Invest Ophthalmol Vis Sci. 2026 May;67(5). PMC13206844, F7
Pathway figure: YTHDF1-Mediated m6A Modification of NREP Promotes Corneal Fibrosis via TGFB–Smad Signaling
